Signed pathway graph from BioCarta. Organism: Homo sapiens.

I-kappa-B-alpha/RELA/p50/ubiquitin promotes (+) protein ubiquitination (process)
NF-kappa-B/I-kappa-B-alpha promotes (+) protein ubiquitination (process)
TNF-beta/TNF R2/RIP/TRAF1/TRAF2/TRAF3/I-TRAF is a complex of TNF R2/RIP/TRAF1/TRAF2/TRAF3/I-TRAF, LTA
TNF-beta/TNF R2/RIP/TRAF1/TRAF2/TRAF3/I-TRAF activates or gives rise to (+) MAP3K14; MAP3K1
MAP3K1 activates or gives rise to (+) NF-kappa-B activators
MAP3K14 activates or gives rise to (+) NF-kappa-B activators
NF-kappa-B activators promotes (+) protein ubiquitination (process)
TNFAIP3 suppresses (-) protein ubiquitination (process)

Genes (9): LTA, MAP3K1, MAP3K14, RELA, TNF, TNFAIP3, TRAF1, TRAF2, TRAF3

Pathway: tnfr2 signaling pathway